C1b-C1x:C2b+O2b+*+*-*+*+C1y+C1z:*-*; C2b-C1y:*-C1x:C1b+C2c-C1x+C1z; C2b-C1y:C1b+*+*-*+C1z+O1a:C2c-C1z; C2c-C1z:*-C1x:C1a+C1b+C2b-C1a+C1x+C1y; C2c-C1z:*-C1y:C1a+C1a+C2b-C1a+C1a+C1y
KEGG reaction class RC00634 (atom-type changes at the reaction centre, the different atoms and the matched atoms)

## Substrate-product pairs
* Geranyl diphosphate / (-)-endo-Fenchol

## Reactions
* Geranyl diphosphate + H2O <=> (-)-endo-Fenchol + Diphosphate (R02004)

## Pathways
* Monoterpenoid biosynthesis (rn00902)
* Biosynthesis of secondary metabolites (rn01110)

## Orthologs
* (-)-endo-fenchol synthase [EC:4.2.3.10] (K15097)
